Organism: Hyphomonas neptunium (strain ATCC 15444)

Sub-pathway: lipid IV(A) from (3R)-3-hydroxytetradecanoyl-[acyl-carrier-protein] and UDP-N-acetyl-alpha-D-glucosamine
Step 6 of 6: Tetraacyldisaccharide 4'-kinase, gene lpxK (HNE_0700), UniProt Q0C4B4, EC 2.7.1.130
  a lipid A disaccharide + ATP = a lipid IVA + ADP + H(+) [RHEA:67840]
  Evidence for the pathway: by sequence model

Pathway: lipid IV(A) biosynthesis (glycolipid biosynthesis) in Hyphomonas neptunium (strain ATCC 15444).
